Increase, Necrosis (terminal bronchiolar cells) leads to Increase, Regenerative cell proliferation (terminal bronchiolar epithelial cells)
Key event relationship 726, AOP-Wiki
Upstream event: Increase, Necrosis (terminal bronchiolar cells)
Downstream event: Increase, Regenerative cell proliferation (terminal bronchiolar epithelial cells)

Part of:
- Cytotoxicity leading to bronchioloalveolar adenomas and carcinomas (in mouse) (AOP 109)